KRT13 (Homo sapiens): relations recorded in Comparative Toxicogenomics Database
Pathway Commons computed the links between genes from records about chemicals. Many just mean that two genes share a chemical or a treatment in the cited papers.

KRT13 has its expression controlled by ESR2.
KRT13 is affected by 17beta-estradiol [PMID 15289156, 16849584, 19484750, 20404318, 31614463]; 2,3,7,8-tetrachlorodibenzodioxine [PMID 14761676]; 3,3',5-triiodo-L-thyronine [PMID 14761676]; Arsenic Trioxide [PMID 25419056]; CGP 52608 [PMID 28238834]; N-nitrosodiethylamine [PMID 21527772]; afimoxifene [PMID 16849584]; all-trans-retinoic acid [PMID 17185354, 23830798]; arotinoid acid [PMID 8853895]; benzo[a]pyrene [PMID 27901495]; beta-naphthoflavone [PMID 32151702]; bisphenol A [PMID 25181051, 29718440, 33376534]; cadmium dichloride [PMID 30572105]; copper(II) sulfate [PMID 19549813, 20599845]; cycloheximide [PMID 16849584]; fulvestrant [PMID 16849584]; glycidyl methacrylate [PMID 36641056]; hydroquinone [PMID 31256213]; pentane-2,3-dione [PMID 30710127]; simvastatin [PMID 17428261]; sodium arsenite [PMID 12634122, 19524636, 24570342, 34032870]; troglitazone [PMID 32822399]; withaferin A [PMID 33665778].
KRT13 is in a complex with RORA.